Enzyme: psoralen synthase
EC 1.14.14.141
Class: Oxidoreductases > Acting on paired donors, with incorporation or reduction of molecular oxygen > With reduced flavin or flavoprotein as one donor, and incorporation of one atom of oxygen into the other donor
Systematic name: (+)-marmesin,[reduced NADPH---hemoprotein reductase]:oxygen oxidoreductase
Also called: CYP71AJ1

[Reaction]
  (+)-marmesin + [reduced NADPH---hemoprotein reductase] + O2 = psoralen + [oxidized NADPH---hemoprotein reductase] + acetone + 2 H2O

[Reactions in KEGG]
  Marmesin + [Reduced NADPH---hemoprotein reductase] + Oxygen <=> Psoralen + [Oxidized NADPH---hemoprotein reductase] + Acetone + 2 H2O (R08207)

[Substrates]
  (+)-marmesin; [reduced NADPH---hemoprotein reductase]; O2

[Products]
  psoralen; [oxidized NADPH---hemoprotein reductase]; acetone; H2O

[Pathways]
  Biosynthesis of various plant secondary metabolites (map00999)
  Biosynthesis of secondary metabolites (map01110)

[Comment]
  This microsomal cytochrome P-450 (heme-thiolate) enzyme is rather specific for (+)-marmesin, although it can also accept 5-hydroxymarmesin to a much lesser extent. Furanocoumarins protect plants from fungal invasion and herbivore attack. (+)-Columbianetin, the angular furanocoumarin analogue of the linear furanocoumarin (+)-marmesin, acts as a competitive inhibitor even though it is not a substrate.

[Orthologs]
  psoralen synthase (CYP71AJ1, K21714)

[History]
  EC 1.14.14.141 created 2007 as EC 1.14.13.102, transferred 2018 to EC 1.14.14.141

[References]
  Larbat R et al. Molecular cloning and functional characterization of psoralen synthase, the first committed monooxygenase of furanocoumarin biosynthesis. J Biol Chem 282:542-54 (2007) PMID:17068340
